Automatic matches of the figure's words to Homo sapiens gene names (unchecked): MRE11, BRCA1, RNASEH1, RAD52, DROSHA

Caption: Transcriptionally active RNAPII is more prominent in S-G2 cell cycle phases (showed in Fig.) when HR is known to repair DSBs. RNAPII recruitment to DSBs, that involves the pre-initiation complex (PIC), favors nascent RNA transcription, leading to generation of small RNA:DNA hybrid structures that cause RNAPII pausing (showed in Figs., ). RAD52 and XPG are capable of rescuing the transiently paused RNAPII activity (8), allowing for 5’DNA strand displacement. Experimental inhibition of transcription impairs recruitment of the DNA resection factors CtIP, MRE11 and BRCA1 (showed in Figs., ) to DSBs. MRE11 initiates 5’strand degradation, while the CtIP-BRCA1 axis is essential to regulate the speed of resection by controlling transcription upon DNA damage (showed in Fig.). We show that CtIP and BRCA1 are factors promoting and/or re-starting the locally paused RNAPII-mediated transcription. These upstream events guide the DSB repair choice towards HR through initiation and progression of DNA end resection, in a feedback loop in which proper CtIP and BRCA1 recruitment are stimulated by the RNAPII at the DSB site, at least in part through complex formation between CtIP and RNAPII. Additional proteins and auxiliary processes such as exosomes RNA splicing and Drosha/Dicer contribute to regulation of RNA:DNA hybrids along the initiated HR pathway to adjust this process in a cell context- and time-dependent manner to safeguard genomic integrity.
Paper: CtIP-dependent nascent RNA expression flanking DNA breaks guides the choice of DNA repair pathway. Daniel Gómez-Cabello, et al. Nat Commun. 2022;13:5303. PMC9463442, F7
Pathway figure: Regulation and role of RNAPII-generated nascent RNA to guide DNA end resection and DSB repair by HR
